Type: small molecule
Organism: Homo sapiens

Targets:
- [this small molecule] up-regulates P2RX7 by chemical activation. PMID 18827222
- [this small molecule] down-regulates AMPK (complex) by chemical inhibition. PMID 21399626
- [this small molecule] down-regulates PRKAG1 by chemical inhibition; acting in AMPK; target in AMPK. PMID 21399626, PMID 21680840
- [this small molecule] up-regulates the quantity of 3',5'-cyclic AMP (small molecule) as its precursor. PMID 11376933
- [this small molecule] up-regulates the quantity of ADP(3-) (small molecule) as its precursor. PMID 33961946
- [this small molecule] up-regulates the quantity of AMP (small molecule) as its precursor. PMID 33961946

Regulator: ATP
Identifier: CHEBI:15422